allyl sulfide
Rattus norvegicus, Comparative Toxicogenomics Database, MeSH C038491

Allyl sulfide results in increased expression of mRNA:
- Akr7a3, Aldh1a1, Cyp1a2, Cyp2b15, Cyp3a2, Cyp3a18, Ephx1, Gsta2, Gsta4, Gstm2, Gsta5, Gstm1, Gstm4, Gstp1, Gstt1, Nox4, Nqo1, Ugt1a1, Ugt2b35 (PMID 19695238)
- Gadd45a, Pcna, Pold1, Tp53 (PMID 17125941)
- Cyp2b1, Cyp2b2, Cyp3a23-3a1 (PMID 10945841)
- Glrx2, Txnrd1, UGT1A6 (PMID 19768707)
- Cyp1a1, Cyp1b1 (PMID 17129689)
- Fos, Jun (PMID 8825185)
- Abcc3 (PMID 11752103)
- Abcc4 (PMID 12920174)
- Gsta3 (PMID 8627517)

Allyl sulfide results in increased expression of protein:
- Cyp2e1, Gsta3, Gstm1, Gsta5 (PMID 8627517)
- Abcc2, Abcc3 (PMID 12920174)
- Cyp2b1, Cyp2b2 (PMID 8390837)
- Cyp3a2 (PMID 16000231)

Allyl sulfide results in increased activity of protein:
- Cyp2b1, Ephx1 (PMID 1372805)
- Cyp2e1 (PMID 15046820)

Allyl sulfide affects the expression of mRNA:
- Akr1a1, Cryl1 (PMID 19768707)

Allyl sulfide results in decreased expression of protein:
- Cyp2e1 (PMID 16000231)
- Cyp4a1 (PMID 20116195)

Allyl sulfide results in decreased expression of mRNA:
- Gulo, Rgn (PMID 19768707)

Allyl sulfide results in decreased activity of protein:
- Cyp2e1 (PMID 30247689)

Interactions in context:
- [allyl sulfide results in increased expression of ABCC3 protein] which affects the export of Acetaminophen metabolite (PMID 12920174)
- allyl sulfide inhibits the reaction [Bleomycin results in increased expression of ACTA2 protein] (PMID 23656969)
- allyl sulfide inhibits the reaction [1-bromopropane results in increased expression of ARG1 protein] (PMID 30247689)
- allyl sulfide inhibits the reaction [Bleomycin results in increased expression of BAX protein] (PMID 23656969)
- allyl sulfide inhibits the reaction [Ethylene Chlorohydrin results in decreased expression of BCL2 protein] (PMID 31585129)
- allyl sulfide promotes the reaction [Bleomycin results in increased expression of BCL2 protein] (PMID 23656969)
- allyl sulfide inhibits the reaction [Bleomycin results in increased expression of CASP3 protein] (PMID 23656969)
- allyl sulfide inhibits the reaction [Carbon Tetrachloride affects the expression of CAT protein] (PMID 15900909)
- allyl sulfide inhibits the reaction [Mercuric Chloride results in decreased activity of CAT protein] (PMID 26825963)
- allyl sulfide inhibits the reaction [Isoproterenol results in decreased activity of CP protein] (PMID 15261977)
- allyl sulfide inhibits the reaction [Cyclophosphamide results in increased secretion of CRP protein] (PMID 31779506)
- allyl sulfide inhibits the reaction [Ethanol results in increased expression of CXCL2 mRNA] (PMID 20116195)
- allyl sulfide inhibits the reaction [Diethylnitrosamine results in increased expression of CYP1A1 mRNA] (PMID 23494807)
- [Diethylstilbestrol co-treated with allyl sulfide] results in increased expression of CYP1A1 mRNA (PMID 17129689)
- allyl sulfide inhibits the reaction [Diethylnitrosamine results in decreased expression of and results in decreased activity of CYP1A2 protein] (PMID 23494807)
- allyl sulfide inhibits the reaction [Diethylnitrosamine results in decreased expression of CYP1A2 mRNA] (PMID 23494807)
- [Diethylstilbestrol co-treated with allyl sulfide] results in increased expression of CYP1B1 mRNA (PMID 17129689)
- NR1I3 protein promotes the reaction [allyl sulfide results in increased expression of CYP2B1 mRNA] (PMID 11752103)
- NR1I3 protein promotes the reaction [allyl sulfide results in increased expression of CYP2B2 mRNA] (PMID 11752103)
- allyl sulfide inhibits the reaction [1-bromopropane results in increased expression of CYP2E1] (PMID 30247689)
- allyl sulfide inhibits the reaction [CYP2E1 protein results in increased metabolism of 2,2-dichloro-1,1,1-trifluoroethane] (PMID 7956723)
- allyl sulfide inhibits the reaction [CYP2E1 protein results in increased metabolism of 4-nitrophenol] (PMID 7601153, 8117321)
- allyl sulfide inhibits the reaction [CYP2E1 protein results in increased metabolism of aniline] (PMID 8117321)
- allyl sulfide inhibits the reaction [CYP2E1 protein results in increased metabolism of Carbon Tetrachloride] (PMID 7601153)
- allyl sulfide inhibits the reaction [CYP2E1 protein results in increased metabolism of Dimethylnitrosamine] (PMID 8117321)
- allyl sulfide inhibits the reaction [Diethylnitrosamine results in decreased expression of and results in decreased activity of CYP2E1 protein] (PMID 23494807)
- allyl sulfide inhibits the reaction [Diethylnitrosamine results in decreased expression of CYP2E1 mRNA] (PMID 23494807)
- allyl sulfide inhibits the reaction [Ethanol results in increased activity of CYP2E1 protein] (PMID 20116195)
- allyl sulfide inhibits the reaction [Ethylene Chlorohydrin results in increased expression of CYP2E1 mRNA] (PMID 31585129)
- allyl sulfide inhibits the reaction [Ethylene Chlorohydrin results in increased expression of CYP2E1 protein] (PMID 31585129)
- allyl sulfide inhibits the reaction [Pyrazines results in increased activity of CYP2E1 protein] (PMID 8117321)
- allyl sulfide inhibits the reaction [Pyrazines results in increased expression of CYP2E1 protein] (PMID 8117321)
- allyl sulfide inhibits the reaction [Bleomycin results in increased expression of F2RL1 mRNA] (PMID 23656969)
- allyl sulfide inhibits the reaction [Bleomycin results in increased expression of F2RL1 protein] (PMID 23656969)
- allyl sulfide inhibits the reaction [Carbon Tetrachloride results in increased expression of FOS mRNA] (PMID 8825185)
- allyl sulfide inhibits the reaction [Cadmium Chloride results in decreased activity of G6PD protein] (PMID 18972399)
- [allyl sulfide co-treated with Diethylstilbestrol] results in increased expression of GADD45A mRNA (PMID 17125941)
- allyl sulfide inhibits the reaction [Ethylene Chlorohydrin results in increased expression of GCLC mRNA] (PMID 31585129)
- allyl sulfide inhibits the reaction [Ethylene Chlorohydrin results in increased expression of GCLC protein] (PMID 31585129)
- [allyl sulfide co-treated with dimethyl-4,4'-dimethoxy-5,6,5',6'-dimethylene dioxybiphenyl-2,2'-dicarboxylate] inhibits the reaction [[Carbon Tetrachloride co-treated with Buthionine Sulfoximine] results in increased activity of GPT protein] (PMID 15950962)
- allyl sulfide inhibits the reaction [Carbon Tetrachloride results in increased activity of GPT protein] (PMID 8627517)
- allyl sulfide inhibits the reaction [Isoproterenol results in decreased activity of GSR protein] (PMID 15261977)
- allyl sulfide inhibits the reaction [Diethylnitrosamine results in increased expression of and results in increased activity of GSTP1 protein] (PMID 23494807)
- allyl sulfide inhibits the reaction [Diethylnitrosamine results in increased expression of GSTP1 mRNA] (PMID 23494807)
- allyl sulfide inhibits the reaction [Carbon Tetrachloride affects the expression of HMGCR protein] (PMID 15900909)
- allyl sulfide inhibits the reaction [Ethylene Chlorohydrin results in increased expression of HMOX1 mRNA] (PMID 31585129)
- allyl sulfide inhibits the reaction [Ethylene Chlorohydrin results in increased expression of HMOX1 protein] (PMID 31585129)
- allyl sulfide inhibits the reaction [Cyclophosphamide results in increased secretion of IL1B protein] (PMID 31779506)
- allyl sulfide inhibits the reaction [Bleomycin results in increased expression of IL6 protein] (PMID 23656969)
- allyl sulfide inhibits the reaction [Cyclophosphamide results in increased secretion of IL6 protein] (PMID 31779506)
- allyl sulfide inhibits the reaction [Carbon Tetrachloride results in increased expression of JUN mRNA] (PMID 8825185)
- allyl sulfide inhibits the reaction [Ethylene Chlorohydrin results in increased phosphorylation of MAPK1 protein] (PMID 31585129)
- allyl sulfide inhibits the reaction [Ethylene Chlorohydrin results in increased phosphorylation of MAPK3 protein] (PMID 31585129)
- allyl sulfide inhibits the reaction [Carbon Tetrachloride affects the expression of ME1 protein] (PMID 15900909)
- allyl sulfide inhibits the reaction [Bleomycin results in increased expression of MMP2 protein] (PMID 23656969)
- allyl sulfide inhibits the reaction [Bleomycin results in increased expression of MMP9 protein] (PMID 23656969)
- allyl sulfide inhibits the reaction [Ethylene Chlorohydrin results in increased expression of NFE2L2 mRNA] (PMID 31585129)
- allyl sulfide inhibits the reaction [Ethylene Chlorohydrin results in increased expression of NFE2L2 protein] (PMID 31585129)
- allyl sulfide inhibits the reaction [Cyclophosphamide results in decreased expression of NOS1 protein] (PMID 31779506)
- allyl sulfide inhibits the reaction [Paraquat results in increased expression of NOS1 mRNA] (PMID 34218561)
- allyl sulfide inhibits the reaction [Paraquat results in increased expression of NOS1 protein] (PMID 34218561)
- allyl sulfide inhibits the reaction [1-bromopropane results in increased expression of NOS2 protein] (PMID 30247689)
- allyl sulfide inhibits the reaction [Cyclophosphamide results in decreased expression of NOS2 protein] (PMID 31779506)
- [allyl sulfide co-treated with Diethylstilbestrol] results in increased expression of PCNA mRNA (PMID 17125941)
- [allyl sulfide co-treated with Diethylstilbestrol] results in increased expression of POLD1 mRNA (PMID 17125941)
- allyl sulfide inhibits the reaction [1-bromopropane results in increased expression of RBFOX3 protein] (PMID 30247689)
- allyl sulfide inhibits the reaction [1-bromopropane results in increased phosphorylation of and results in increased activity of RELA protein] (PMID 30247689)
- allyl sulfide inhibits the reaction [Paraquat results in increased expression of RELA protein] (PMID 25891457)
- allyl sulfide inhibits the reaction [Bleomycin results in increased expression of SERPINH1 protein] (PMID 23656969)
- allyl sulfide inhibits the reaction [Cyclophosphamide results in decreased activity of SOD1 protein] (PMID 31779506)
- allyl sulfide inhibits the reaction [Cadmium Chloride results in decreased activity of SORD protein] (PMID 18972399)
- allyl sulfide inhibits the reaction [Cyclophosphamide results in increased secretion of TNF protein] (PMID 31779506)
- allyl sulfide inhibits the reaction [Ethanol results in increased expression of TNF mRNA] (PMID 20116195)
- allyl sulfide inhibits the reaction [Paraquat results in increased expression of TNF mRNA] (PMID 25891457)
- [allyl sulfide co-treated with Diethylstilbestrol] results in increased expression of TP53 mRNA (PMID 17125941)
- allyl sulfide promotes the reaction [Ethanol results in increased expression of TRIB3 mRNA] (PMID 20116195)
- allyl sulfide inhibits the reaction [Diethylnitrosamine results in decreased expression of UGT1A6 mRNA] (PMID 23494807)
- allyl sulfide inhibits the reaction [Diethylnitrosamine results in decreased expression of UGT1A6 protein] (PMID 23494807)

Effects on cell and tissue processes:
- allyl sulfide inhibits the reaction [1-bromopropane results in increased activation of cysteine-type endopeptidase activity involved in apoptotic process], in Motor Cortex (PMID 30247689)
- allyl sulfide inhibits the reaction [Ethylene Chlorohydrin results in increased apoptotic process], in Cerebral Cortex, Astrocytes, Cells, Cultured (PMID 31585129)
- allyl sulfide inhibits the reaction [Acrylamide results in decreased cellular metabolic process], in PC12 Cells (PMID 33545342)
- allyl sulfide inhibits the reaction [glycidamide results in decreased cellular metabolic process], in PC12 Cells (PMID 33545342)
- allyl sulfide inhibits the reaction [[Isoniazid co-treated with Buthionine Sulfoximine] results in increased DNA metabolic process], in Cerebellar Cortex, Interneurons, Cells, Cultured (PMID 24929095)
- allyl sulfide inhibits the reaction [[[Isoniazid co-treated with Buthionine Sulfoximine] results in increased DNA metabolic process] which results in increased abundance of 8-Hydroxy-2'-Deoxyguanosine], in Cerebellar Cortex, Interneurons, Cells, Cultured (PMID 24929095)
- allyl sulfide inhibits the reaction [[Ethylene Chlorohydrin results in increased lipid catabolic process] which results in increased abundance of Malondialdehyde], in Cerebral Cortex, Astrocytes, Cells, Cultured (PMID 31585129)
- allyl sulfide inhibits the reaction [Carbon Tetrachloride results in increased membrane lipid catabolic process], in Liver (PMID 15900909)
- allyl sulfide inhibits the reaction [Cyclophosphamide results in increased membrane lipid catabolic process], in Kidney (PMID 31779506)
- allyl sulfide inhibits the reaction [Nicotine results in increased membrane lipid catabolic process], in Liver (PMID 10509436)
- allyl sulfide inhibits the reaction [Nicotine results in increased membrane lipid catabolic process], in Lung (PMID 10509436)
- allyl sulfide inhibits the reaction [Nicotine results in increased membrane lipid catabolic process], in Heart (PMID 10509436)
- allyl sulfide inhibits the reaction [Nicotine results in increased membrane lipid catabolic process], in Kidney (PMID 10509436)
- allyl sulfide promotes the reaction [[Quercetin co-treated with Iron] results in increased membrane lipid catabolic process], in Liver (PMID 1756517)
- allyl sulfide inhibits the reaction [1-bromopropane results in decreased motor behavior] (PMID 30247689)
- allyl sulfide inhibits the reaction [Mercuric Chloride results in increased negative regulation of catalase activity], in Liver (PMID 26825963)
- allyl sulfide inhibits the reaction [Mercuric Chloride results in increased negative regulation of glutathione peroxidase activity], in Liver (PMID 26825963)
- allyl sulfide inhibits the reaction [Mercuric Chloride results in increased negative regulation of superoxide dismutase activity], in Liver (PMID 26825963)
- allyl sulfide inhibits the reaction [[Isoniazid co-treated with Buthionine Sulfoximine] results in increased positive regulation of cell death], in Cerebellar Cortex, Interneurons, Cells, Cultured (PMID 24929095)
- allyl sulfide inhibits the reaction [Paraquat results in increased positive regulation of cellular extravasation], in Lung (PMID 25891457)
- allyl sulfide inhibits the reaction [Ascorbic Acid promotes the reaction [Iron results in increased positive regulation of DNA catabolic process]], in Liver, Cell Nucleus (PMID 1764212)
- allyl sulfide inhibits the reaction [1-bromopropane results in increased positive regulation of microglial cell activation], in Motor Cortex, Microglia (PMID 30247689)
- allyl sulfide inhibits the reaction [1-bromopropane results in increased positive regulation of motor neuron apoptotic process], in Motor Cortex (PMID 30247689)
- allyl sulfide inhibits the reaction [Paraquat results in increased positive regulation of nitric oxide biosynthetic process], in Lung, Macrophages, Alveolar (PMID 34218561)
- allyl sulfide inhibits the reaction [[Isoniazid co-treated with Buthionine Sulfoximine] results in increased positive regulation of reactive oxygen species biosynthetic process], in Cerebellar Cortex, Interneurons, Cells, Cultured (PMID 24929095)
- allyl sulfide inhibits the reaction [Ethylene Chlorohydrin results in increased reactive oxygen species biosynthetic process], in Cerebral Cortex, Astrocytes, Cells, Cultured (PMID 31585129)
- allyl sulfide inhibits the reaction [[Acrylamide affects reactive oxygen species metabolic process] which results in increased abundance of Reactive Oxygen Species], in PC12 Cells, Intracellular Space (PMID 33545342)
- allyl sulfide inhibits the reaction [[glycidamide affects reactive oxygen species metabolic process] which results in increased abundance of Reactive Oxygen Species], in PC12 Cells, Intracellular Space (PMID 33545342)
- allyl sulfide inhibits the reaction [Ethylene Chlorohydrin affects regulation of mitochondrial membrane potential], in Cerebral Cortex, Astrocytes, Cells, Cultured (PMID 31585129)
- allyl sulfide inhibits the reaction [Cyclophosphamide results in increased response to oxidative stress], in Kidney (PMID 31779506)
- allyl sulfide inhibits the reaction [Nicotine results in increased response to oxidative stress], in Lung (PMID 10509436)
- allyl sulfide inhibits the reaction [Nicotine results in increased response to oxidative stress], in Liver (PMID 10509436)
- allyl sulfide inhibits the reaction [Nicotine results in increased response to oxidative stress], in Kidney (PMID 10509436)
- allyl sulfide inhibits the reaction [Nicotine results in increased response to oxidative stress], in Heart (PMID 10509436)
